Mitochondrial complex inhibition leading to liver injury (AOP 273)
Organism: Homo sapiens. WikiPathways WP5739.
Classified as: liver disease pathway

Molecular Adverse Outcome Pathway for AOP 273, "Mitochondrial complex inhibition leading to liver injury". Key Event nodes and the relationships between them are from AOP-Wiki RDF 97191db (2026-08-01); the green pathway nodes are the molecular pathways mapped to each Key Event and approved in the molAOP Builder (snapshot 2026-08-13).

Steps of the pathway (the order is not curated; it follows the arrows of the diagram):
1. KE888: Binding of inhibitor, NADH-ubiquinone oxidoreductase (complex I) -- [Mitochondrial complex I assembly model OXPHOS system]
2. KE888: Binding of inhibitor, NADH-ubiquinone oxidoreductase (complex I) leads to KE887: Inhibition, NADH-ubiquinone oxidoreductase (complex I)
3. KE887: Inhibition, NADH-ubiquinone oxidoreductase (complex I) -- [Electron transport chain: OXPHOS system in mitochondria]
4. KE887: Inhibition, NADH-ubiquinone oxidoreductase (complex I) leads to KE1545: Decreased, mitochondrial oxidative phosphorylation
5. KE1545: Decreased, mitochondrial oxidative phosphorylation leads to KE177: Increase, Mitochondrial dysfunction
6. KE177: Increase, Mitochondrial dysfunction leads to KE1115: Increase, Reactive oxygen species
7. KE177: Increase, Mitochondrial dysfunction -- [Electron transport chain: OXPHOS system in mitochondria]
8. KE177: Increase, Mitochondrial dysfunction -- [Mitochondrial complex I assembly model OXPHOS system]
9. KE177: Increase, Mitochondrial dysfunction -- [Mitochondrial beta-oxidation]
10. KE177: Increase, Mitochondrial dysfunction -- [Mitochondrial carrier deficiency associated with shuttle disturbances]
11. KE177: Increase, Mitochondrial dysfunction -- [Oxidative phosphorylation]
12. KE177: Increase, Mitochondrial dysfunction -- [TCA cycle (aka Krebs or citric acid cycle)]
13. KE177: Increase, Mitochondrial dysfunction leads to KE889: Proteostasis, impaired
14. KE1115: Increase, Reactive oxygen species -- [Oxidative stress response]
15. KE1115: Increase, Reactive oxygen species -- [Molecular pathway for oxidative stress]
16. KE1115: Increase, Reactive oxygen species leads to KE177: Increase, Mitochondrial dysfunction
17. KE889: Proteostasis, impaired -- [Proteasome degradation]
18. KE889: Proteostasis, impaired -- [Cellular proteostasis]
19. KE889: Proteostasis, impaired leads to KE55: Increase, Cell injury/death
20. KE55: Increase, Cell injury/death -- [Apoptosis modulation and signaling]
21. KE55: Increase, Cell injury/death -- [Nanomaterial induced apoptosis]
22. KE55: Increase, Cell injury/death -- [Apoptosis]
23. KE55: Increase, Cell injury/death leads to KE1548: Necrotic Tissue
24. KE1548: Necrotic Tissue -- [Nanoparticle triggered regulated necrosis]
25. KE1548: Necrotic Tissue -- [Apoptosis]
26. KE1548: Necrotic Tissue leads to KE1549: Liver Injury
27. KE1653: Binding of inhibitor to mitochondrial complex III leads to KE1542: Inhibition, Mitochondrial complex III
28. KE1542: Inhibition, Mitochondrial complex III leads to KE1545: Decreased, mitochondrial oxidative phosphorylation
29. KE1654: Binding of inhibitor to mitochondrial complex IV leads to KE1543: Mitochondrial Complex IV inhibition
30. KE1543: Mitochondrial Complex IV inhibition leads to KE1545: Decreased, mitochondrial oxidative phosphorylation
31. KE1655: Binding of inhibitor to mitochondrial complex V leads to KE1544: Mitochondrial Complex V inhibition
32. KE1544: Mitochondrial Complex V inhibition leads to KE1545: Decreased, mitochondrial oxidative phosphorylation

Also drawn, without a connecting line: KE1547: Mitochondrial Injury

Linked pathways: TCA cycle (aka Krebs or citric acid cycle); Oxidative stress response; Apoptosis modulation and signaling; Nanomaterial induced apoptosis; Proteasome degradation; Mitochondrial carrier deficiency associated with shuttle disturbances; Electron transport chain: OXPHOS system in mitochondria; Mitochondrial complex I assembly model OXPHOS system; Apoptosis; Cellular proteostasis; Mitochondrial beta-oxidation; Oxidative phosphorylation; Molecular pathway for oxidative stress; Nanoparticle triggered regulated necrosis
Notes on components:
- [TCA cycle (aka Krebs or citric acid cycle)]: molAOP Builder mapping: medium confidence, undefined connection; assessment relationship=None, basis=None, specificity=None, coverage=None; approved 2026-05-11T18:32:08.534730
- [Oxidative stress response]: molAOP Builder mapping: high confidence, responsive connection; assessment relationship=responsive, basis=known, specificity=includes, coverage=keysteps; approved 2026-07-29T16:51:24.933445
- [Apoptosis modulation and signaling]: molAOP Builder mapping: high confidence, responsive connection; assessment relationship=responsive, basis=known, specificity=includes, coverage=keysteps; approved 2026-07-29T16:51:24.932844
- [Nanomaterial induced apoptosis]: molAOP Builder mapping: high confidence, other connection; assessment relationship=None, basis=None, specificity=None, coverage=None; approved 2026-01-13T13:14:59
- [Proteasome degradation]: molAOP Builder mapping: high confidence, other connection; assessment relationship=bidirectional, basis=known, specificity=includes, coverage=keysteps; approved 2026-08-10T11:46:03.615649
- [Mitochondrial carrier deficiency associated with shuttle disturbances]: molAOP Builder mapping: medium confidence, causative connection; assessment relationship=None, basis=None, specificity=None, coverage=None; approved 2026-03-01T12:25:08.715823
- [Electron transport chain: OXPHOS system in mitochondria]: molAOP Builder mapping: high confidence, causative connection; assessment relationship=causative, basis=known, specificity=includes, coverage=keysteps; approved 2026-08-11T12:27:33.625261
- [Mitochondrial complex I assembly model OXPHOS system]: molAOP Builder mapping: high confidence, causative connection; assessment relationship=causative, basis=likely, specificity=specific, coverage=minor; approved 2026-08-10T11:46:15.999985
- [Apoptosis]: molAOP Builder mapping: high confidence, causative connection; assessment relationship=None, basis=None, specificity=None, coverage=None; approved 2026-03-04T15:40:06.892136
- [Mitochondrial complex I assembly model OXPHOS system]: molAOP Builder mapping: high confidence, responsive connection; assessment relationship=None, basis=None, specificity=None, coverage=None; approved 2026-07-29T17:45:03.200664
- [Electron transport chain: OXPHOS system in mitochondria]: molAOP Builder mapping: high confidence, other connection; assessment relationship=bidirectional, basis=known, specificity=includes, coverage=keysteps; approved 2026-07-29T16:51:24.932272
- [Cellular proteostasis]: molAOP Builder mapping: high confidence, other connection; assessment relationship=None, basis=None, specificity=None, coverage=None; approved 2026-02-07T19:40:47
- [Mitochondrial beta-oxidation]: molAOP Builder mapping: medium confidence, undefined connection; assessment relationship=None, basis=None, specificity=None, coverage=None; approved 2026-05-11T18:35:50.387531
- [Apoptosis]: molAOP Builder mapping: medium confidence, causative connection; assessment relationship=causative, basis=possible, specificity=includes, coverage=minor; approved 2026-07-29T16:18:39.012014
- [Oxidative phosphorylation]: molAOP Builder mapping: high confidence, other connection; assessment relationship=None, basis=None, specificity=None, coverage=None; approved 2026-07-23T09:05:45.158003
- [Molecular pathway for oxidative stress]: molAOP Builder mapping: high confidence, responsive connection; assessment relationship=None, basis=None, specificity=None, coverage=None; approved 2026-03-03T08:48:46.883531
- [Nanoparticle triggered regulated necrosis]: molAOP Builder mapping: medium confidence, causative connection; assessment relationship=causative, basis=likely, specificity=includes, coverage=minor; approved 2026-07-29T16:18:43.899837
References:
- Martens M et al. (2022) Providing Adverse Outcome Pathways from the AOP-Wiki in a Semantic Web Format to Increase Usability and Accessibility of the Content Appl In Vitro Toxicol. PMID 35388368
- Martens M et al. (2018) Introducing WikiPathways as a Data-Source to Support Adverse Outcome Pathways for Regulatory Risk Assessment of Chemicals and Nanomaterials Front Genet. PMID 30622555